Organism: Bos taurus
Type: enzyme
EC: 1.15.1.1, 1.8.-.-
General function: Inorganic ion transport and metabolism
Specific function: Destroys radicals which are normally produced within the cells and which are toxic to biological systems.

Associated metabolites:
Copper; Superoxide; Hydrogen peroxide

Protein: Superoxide dismutase [Cu-Zn] (gene SOD1, UniProt P00442, BMDBP00591, locus 1q12-q14)